A drug

Properties
Formula: C23H20Cl2N4O2S
Exact mass: 486.0684
Mol weight: 487.40

Efficacy
Antiobesity, Cannabinoid receptor inverse agonist

Targets
CNR1

Pathways of the targets
Neuroactive ligand-receptor interaction (hsa04080)

Class
Gastrointestinal agent
DG01705  Anoretic
DG01754  Cannabinoid receptor inverse agonist

This drug is Ibipinabant (USAN/INN).
KEGG drug D09349

Classification
Drug groups > Gastrointestinal agent > DG01705  Anoretic > DG01754  Cannabinoid receptor inverse agonist
Target-based classification of drugs > G Protein-coupled receptors > Rhodopsin family > Cannabinoid > CNR1

Comment
Treatment of obesity

Cross-references
CAS: 464213-10-3
PubChem: 96026029
LigandBox: D09349
